Levopropylcillin potassium (USAN)
KEGG drug D04719

[Properties]
- Formula: C18H21N2O5S. K
- Exact mass: 416.0808
- Mol weight: 416.53

[Efficacy]
- Antibacterial, Cell wall biosynthesis inhibitor

[Targets]
- penicillin binding protein

[Class]
- Antibacterial
- DG01710  beta-Lactam antibiotic
- DG01713  Penicillin skeleton group
- DG01480  Penicillin

[Classification]
- Drug groups > Antibacterial > DG01710  beta-Lactam antibiotic > DG01713  Penicillin skeleton group > DG01480  Penicillin
- Antimicrobials > Antibacterials > Cell wall biosynthesis inhibitor, beta-lactam > Other penicillin

[Comment]
- beta-Lactam, penicillin

[Cross-references]
- CAS: 4803-44-5
- PubChem: 47206544
- LigandBox: D04719
